Foreskin fibroblasts
Organism: Homo sapiens
Source: Exocarta, tissue

Members (4):
- CD63, CD81, CD9, SDCBP